Causal activity model. Organism: Danio rerio.

1. ligand-gated monoatomic ion channel activity, enabled by grin1a [physical interaction: PMID 32245827]
   part of: calcium ion transmembrane transport [PMID 32245827]
2. ligand-gated channel activity, enabled by grin1b [physical interaction: PMID 32245827]
   part of: calcium ion transmembrane transport [PMID 32245827]

Gene products: grin1a, grin1b

Model: ZDB-PUB-200422-22 grin1a & grin1b Drer